Organism: Saccharomyces cerevisiae S288C
Source: Gene Ontology annotations (SGD)

Targets (2):
- RPS23A (S000003350), 40S ribosomal protein uS12 RPS23A: target of peptidyl-proline dioxygenase activity, direct assay, PMID 24550462
- RPS23B (S000006336), 40S ribosomal protein uS12 RPS23B: target of peptidyl-proline dioxygenase activity, direct assay, PMID 24550462

Protein: TPA1
Regulator gene: S000000851, oxidative DNA demethylase
